Organism: Arabidopsis thaliana
Source: UbiBrowser, known E3 ligase substrates

Substrates (1):
- WRKY53 (WRKY family transcription factor): PMID 22199232

E3 family: HECT
E3 ubiquitin ligase: UPL5 (ubiquitin protein ligase 5)
